Pathway figure: Basic mechanisms of lithium function
Paper: Putative Mechanisms of Action and Clinical Use of Lithium in Children and Adolescents: A Critical Review. Simone Pisano, et al. Curr Neuropharmacol. 2019 Apr;17(4):318-341. PMC6482478, F1
Automatic matches of the figure's words to Homo sapiens gene names (unchecked): KLHL27, GSK3B, CHN1
Automatic matches of the figure's words to Mus musculus gene names (unchecked): Ipp, Chn1, pc, pk

Caption: Basic mechanisms of lithium function. Arrows with triangular heads represent activations, arrows with oval heads represent inhibitions. a) In the absence of lithium, myo-inositol (MI) and cytidine-diphosphate-diacylglycerol (CDP-DAG) are converted by phosphatidylinositol synthase (PI synthase) into phosphatidylinositol (PI). Phosphatidylinositol-kinase (PIK) converts it to phosphatidylinositol-phosphate (PIP), which is further phosphorylated by phosphatidylinositol-phosphate-kinase (PIPK) to phosphatidylinositol-diphosphate (PIP2). Phosphatidylinositol-diphosphate can be processed by two separate pathways. The pathway of phospholipase C (PLC) splits it to produce inositol triphosphate (IP3) and diacylglycerol (DAG). Inositol triphosphate can be recycled by inositol-phosphate phosphatase 5 (IPP5), which converts it to inositol diphosphate (IP2). Inositol diphosphate can be subsequently dephosphorylated to inositol phosphate (IP), by inositol phosphate phosphatase (IPP): this is a magnesium-dependent and chain-limiting step, that may impair the whole inositol-phosphate cycle. Inositol phosphate can finally be dephosphorylated by inositol monophosphate phosphatase (IMP) to regenerate myo-inositol: this is also a magnesium-dependent chain-limiting step. Before being recycled, inositol triphosphate can bind to inositol triphosphate receptors (IP3R) on the endoplasmic reticulum, to promote the liberation of calcium into the cytosol. This free calcium rapidly binds to several proteins, among which calmodulin can promote the activation of calcium-dependent kinases (CaMKs) and phosphatases (CaN); calcium can also bind and activate protein kinase C (PKC), together with diacylglycerol. The pathway of phosphatidylinositol 3 kinase (PI3K) instead produces phosphatidylinositol-triphosphate, which can directly bind and activate protein kinase B (Akt). These pathways converge, together with the contribution from G-protein coupled receptors (GPCR) which also comprise dopamine receptors (DR), to determine the activation status of the Akt/Glycogen synthase kinase 3 beta (GSK-3β) complex. GPCRs can recruit β-arrestin, which serves as a scaffold; phosphatidylinositol-triphosphate activates Akt; protein kinase C inhibits GSK-3β; the calcium-dependent phosphatase instead activates GSK-3β. Therefore, in the absence of lithium: the inositol-phosphate cycle can be activated, calcium signals can be activated; the Akt/GSK-3β complex can be regulated. b) lithium can enter the cell through sodium channels (Na+ chnl). With lithium, the magnesium-dependent and chain-limiting steps of the inositol-phosphate cycle are blocked, with the result of an accumulation of inositol-diphosphate and a depletion of all other intermediates. This causes a deactivation of both PI3K and PLC pathways, resulting in a dramatically decreased calcium signaling. Finally, the Akt/GSK-3β complex does not receive any more regulating phosphorylations or dephosphorylations; moreover, lithium can destabilize the complex.
